Glycogen metabolism in Drosophila melanogaster (Fruit fly)

Class: Glycan biosynthesis

Member: Probable phosphorylase b kinase regulatory subunit alpha, gene CG7766, UniProt Q9W391
  Location: Cell membrane; Lipid-anchor; Cytoplasmic side
  Function: Phosphorylase b kinase catalyzes the phosphorylation of serine in certain substrates, including troponin I. The alpha chain may bind calmodulin (By similarity).
Member: Probable phosphorylase b kinase regulatory subunit beta, gene CG8475, UniProt Q9VLS1
  Location: Cell membrane; Lipid-anchor; Cytoplasmic side
  Function: Phosphorylase b kinase catalyzes the phosphorylation of serine in certain substrates, including troponin I. The beta chain acts as a regulatory unit and modulates the activity of the holoenzyme in response to phosphorylation (By similarity).
